Ala-Ala (cpd00731) in ModelSEED biochemistry

formula C6H12N2O3, charge 0, mass 160.0; SMILES C[C@@H]([NH3+])C(=O)N[C@H](C)C(=O)[O-]; InChIKey DEFJQIDDEAULHB-QWWZWVQMSA-N

Synonyms: (2R)-2-{[(2R)-2-ammoniopropanoyl]amino}propanoate; D-Ala-D-Ala; D-Alanyl-D-alanine; D-alanyl-D-alanine

KEGG C00993; MetaCyc D-ALA-D-ALA; ChEBI 57822; BiGG alaala, diala__L

Formed in:
- ATP + 2 D-Alanine <=> ADP + Phosphate + H+ + Ala-Ala (rxn00851, EC 6.3.2.4)
- H2O [inside] + ATP [inside] + Ala-Ala [outside] => ADP [inside] + Phosphate [inside] + H+ [inside] + Ala-Ala [inside] (rxn08098, EC 3.6.3.23)
- Ala-Ala [inside] <=> Ala-Ala [outside] (rxn08099)
- two linked disacharide pentapeptide murein units (uncrosslinked, middle of chain) <=> H2O + Ala-Ala + two disacharide linked murein units, pentapeptide corsslinked tripeptide (A2pm->A2pm) (middle of chain) (rxn08888)
- H2O + two disacharide linked murein units, pentapeptide crosslinked tetrapeptide (A2pm->D-ala) (middle of chain) <=> Ala-Ala + two disacharide linked murein units, tripeptide crosslinked tetrapeptide (A2pm->D-ala) (middle of chain) (rxn08926, EC 3.4.17.13)
- H2O + two linked disacharide pentapeptide murein units (uncrosslinked, middle of chain) <=> Ala-Ala + two linked disacharide pentapeptide and tripeptide murein units (uncrosslinked, middle of chain) (rxn08928, EC 3.4.17.13)
- H2O + two disacharide linked murein units, pentapeptide corsslinked tripeptide (A2pm->A2pm) (middle of chain) <=> Ala-Ala + two disacharide linked murein units, tripeptide crosslinked tripeptide (A2pm->A2pm) (middle of chain) (rxn08930, EC 3.4.17.13)
- ATP + 2 L-Alanine <=> ADP + Phosphate + H+ + Ala-Ala (rxn09934)
Consumed in:
- ATP + Ala-Ala + UDP-N-acetylmuramoyl-L-alanyl-D-glutamyl-L-lysine <=> ADP + Phosphate + H+ + UDP-N-acetylmuramoyl-L-alanyl-D-glutamyl-L-lysyl-D-alanyl-D-alanine (rxn03140, EC 6.3.2.10)
- ATP + Ala-Ala + UDP-N-acetylmuramoyl-L-alanyl-gamma-D-glutamyl-L-lysine <=> ADP + Phosphate + H+ + UDPMurAc(oyl-L-Ala-D-gamma-Glu-L-Lys-D-Ala-D-Ala) (rxn03141, EC 6.3.2.10)
- ATP + Ala-Ala + UDP-N-acetylmuramoyl-L-alanyl-D-gamma-glutamyl-meso-2-6-diaminopimelate <=> ADP + Phosphate + H+ + UDP-N-acetylmuramoyl-L-alanyl-D-glutamyl-6-carboxy-L-lysyl-D-alanyl- D-alanine (rxn03164, EC 6.3.2.10, 6.3.2.15)
- H2O + Ala-Ala <=> 2 D-Alanine (rxn07466, EC 3.4.13.22, 3.4.17.14)
- ATP + Ala-Ala + UDP-N-glycolylmuramoyl-L-alanyl-D-gamma-glutamyl-meso-2,6-diaminopimelate <=> ADP + Phosphate + H+ + UDP-N-glycolylmuramoyl-L-alanyl-D-glutamyl-meso-2,6-diaminopimeloyl-D-alanyl-D-alanine (rxn10775)
- ATP + Ala-Ala + UDP-N-acetylmuramoyl-L-alanyl-D-glutamyl-L-lysine <=> H2O + ADP + Phosphate + UDP-N-acetylmuramoyl-L-alanyl-D-glutamyl-L-lysyl-D-alanyl-D-alanine (rxn11254)
- ATP + Ala-Ala + UDP-N-acetylmuramoyl-L-alanyl-D-gamma-glutamyl-meso-2-6-diaminopimelate <=> ADP + Phosphate + H+ + UDP-N-acetylmuramoyl-L-Ala-D-gamma-Glu-6-carboxy-L-Lys-(D-Ala)2 (rxn39472)